Pathway figure: Roles of peripheral myeloid cells in Alzheimer disease (AD)
Paper: Immune dysfunction in Alzheimer disease. Oleg Butovsky, et al. Nat Rev Neurosci. 2026 Mar;27(3). PMC13010386, F3
Text mining of the figure suggests these Homo sapiens genes: C5AR1, FPR2, CCR2, TLR2, CD36, CST7, LILRB2, CD33, TREM1, TREM2, IFNG, MPO, TNF

Caption: a, Monocytes and/or macrophages and Aβ. Peripheral monocytes and/or macrophages can sense and engulf amyoid-β (Aβ). The endogenous cysteine protease inhibitor CST7108 and the receptor CD36107 have been linked with inhibiting Aβ phagocytosis, while formyl peptide receptor-like-1 (FPRL1) and formyl peptide receptor 2 (FPR2)104,105, toll-like receptor 2 (TLR2)96 have been linked with promoting Aβ phagocytosis in monocytes and/or macrophages. Several key AD GWAS genes, including those encoding CD33245, triggering receptor expressed on myeloid cells 2 (TREM2)101, TREM1102 and leukocyte immunoglobulin-like receptor subfamily B member 2 (LILRB2)100, modulate this phagocytic ability. AD gene risk mutations in TREM1102, TREM2 101 and the AD risk allele APOE4 have been reported to inhibit phagocytosis99. It has been reported that peripheral monocytes show accelerated chemotraction to Aβ compared to microglia86 and that CCR2+ monocytes are the primary immune cells from the periphery recognising amyloid-β compared to neutrophils or lymphocytes89. However, with aging and AD progression monocytes undergo apoptosis more quickly at the brain border 95–98. In human APOE 4 carriers, monocyte and/or macrophage phagocytic capacity is reduced compared to APOE3 carriers99. b, Recruitment and roles of brain border-associated macrophages (BAMs) in AD. In AD models, C-C chemokine receptor type 2 (CCR2) is crucial for the recruitment of monocytes and macrophages to the brain and loss of this protein worsens pathology126. Parenchymal border macrophages (a type of BAM found in the meninges and/or vasculature) regulate CSF flow98; their loss causes debris buildup, high interferon-γ (IFN-γ) in the cerebrospinal fluid (CSF), and faster AD pathology progression. Expression of APOE4 in BAMs leads to reactive oxygen species (ROS)-mediated vascular damage and cognitive decline127 and replacing APOE4 BAMs with APOE3 BAMs is protective 127. c, Neutrophils and AD. Neutrophils infiltrate the brain via integrin alpha-L (LFA-1; blockade of LFA-1 is beneficial)129. Neutrophils adhering to blood vessels reduce blood flow; removing them improves perfusion134. Female APOE4 carriers with AD have neutrophils secreting high levels of interleukin 17F (IL-17F), which impairs cognition50. Neutrophil IL-17F signals to microglia (via IL-17RA), inducing a damaging loop that involves interleukin 1α (IL-1α), interleukin-18 (IL-18) and tumour necrosis factor (TNF); blocking this pathway or removing APOE4 from neutrophils restores microglial function50. APOE4 neutrophils also produce more NETs including MPO50. Chronic neutrophil activation leads to an immunosuppressive phenotype (indicated by checkpoint signalling and degranulation gene upregulation) as seen in AD (exhaustion), and accumulation of toxic monocyte signatures correlates with cognitive decline in AD133
